L-serine biosynthesis in Hahella chejuensis (strain KCTC 2396)

Class: Amino-acid biosynthesis

Sub-pathway: L-serine from 3-phospho-D-glycerate
Step 2 of 3: Phosphoserine aminotransferase, gene serC (HCH_04982), UniProt Q2SCF2, EC 2.6.1.52
  O-phospho-L-serine + 2-oxoglutarate = 3-phosphooxypyruvate + L-glutamate [RHEA:14329]
  4-(phosphooxy)-L-threonine + 2-oxoglutarate = (R)-3-hydroxy-2-oxo-4-phosphooxybutanoate + L-glutamate [RHEA:16573]
  Cofactors: pyridoxal 5'-phosphate
  Location: Cytoplasm
  Evidence for the pathway: by sequence model
